MAGEE2 (Homo sapiens): relations recorded in Comparative Toxicogenomics Database

MAGEE2 is affected by aflatoxin B1 [PMID 27153756]; arsenite(3-) [PMID 23974009]; benzo[a]pyrene [PMID 27901495]; bis(2-ethylhexyl) phthalate [PMID 31163220]; butanal [PMID 26079696]; cadmium atom [PMID 35301059]; ivermectin [PMID 32959892]; pentanal [PMID 26079696]; valproic acid [PMID 29154799].